Pathway: 4-amino-4-deoxy-beta-L-arabinose-lipid A biosynthesis
Organism: Erwinia tasmaniensis (strain DSM 17950 / CFBP 7177 / CIP 109463 / NCPPB 4357 / Et1/99)

Class: Lipopolysaccharide metabolism

Member: Undecaprenyl phosphate-alpha-4-amino-4-deoxy-L-arabinose arabinosyl transferase, gene arnT (ETA_23790), UniProt B2VBI7, EC 2.4.2.43
  4-amino-4-deoxy-alpha-L-arabinopyranosyl di-trans,octa-cis-undecaprenyl phosphate + lipid IVA = lipid IIA + di-trans,octa-cis-undecaprenyl phosphate.
  Location: Cell inner membrane; Multi-pass membrane protein
  Evidence for the pathway: by sequence model
